Pathway figure: Pathogens-induced TLR signaling cascade in innate immune cells may exacerbate autoimmune diseases
Paper: The Autoimmune Ecology. Juan-Manuel Anaya, et al. Front Immunol. 2016;7:139. PMC4844615, F3
Possible Homo sapiens genes, matched automatically to the figure's text: TLR4, TLR2, MYD88, TIRAP, IRAK4, TRAF6, IL16, FOS

Caption: Pathogens-induced TLR signaling cascade in innate immune cells may exacerbate autoimmune diseases. Lipopolysaccharide (LPS) binds to TLR4 and peptidoglycans bind to TLR2, which initiates signaling by recruiting the adaptor proteins myeloid differentiation primary response protein 88 (MYD88), the TIR domain-containing adaptor protein (TIRAP), TIR domain-containing adaptor protein inducing IFN-β (TRIF), and TRIF-related adaptor molecule (TRAM). MYD88 associates with IL-1R-associated kinase 1 (IRAK1) and IRAK4 and recruits TNFR-associated factor 6 (TRAF6). This complex recruits TGFβ-activated kinase 1 (TAK1), leading to phosphorylation of NF-κB inhibitor (IκB), activation of nuclear factor-κB (NF-κB), and consequent transcription of a range of genes coding for proinflammatory cytokines, including tumor necrosis factor (TNF), interleukin-6 (IL-6), pro-IL-1β, and pro-IL-18. In addition, TLR agonists activate the interferon regulatory factor (IRF) pathways, leading to the production of IL-12p35 and type I IFNs. TLR-induced activation of TAK1 also results in phosphorylation of mitogen-activated protein kinases (MAPKs), including p38 and extracellular signal-regulated kinase (ERK). Phosphorylation of ERK promotes the transcription of the gene encoding IL-23p19 and subsequent IL-23 synthesis. Phosphorylation of p38 activates cAMP response element-binding protein (CREB), leading to IL-10 production. IL-1β activates its own receptor, which also signals via the same TLR pathway components to produce IL-1β. Adapted from Ref. ().
